Organism: Homo sapiens
Source: GPCRdb, functional category of intercellular communication
Parent category: receptor

Members (2):
- PROKR1, PROKR2

Category: class a rhodopsin protein prokineticin